iECUMN_1333: Transport, Inner Membrane (part 1 of 2)
Organism: Escherichia coli UMN026
323 reactions and 235 genes.

1. 1,2 diacylglycerol transport via flipping (periplasm to cytoplasm, n-C12:0)
   1,2-Diacyl-sn-glycerol (didodecanoyl, n-C12:0) [periplasm] → 1,2-Diacyl-sn-glycerol (didodecanoyl, n-C12:0) [cytosol]

2. 1,2 diacylglycerol transport via flipping (periplasm to cytoplasm, n-C14:0)
   1,2-Diacyl-sn-glycerol (ditetradecanoyl, n-C14:0) [periplasm] → 1,2-Diacyl-sn-glycerol (ditetradecanoyl, n-C14:0) [cytosol]

3. 1,2 diacylglycerol transport via flipping (periplasm to cytoplasm, n-C14:1)
   1,2-Diacyl-sn-glycerol (ditetradec-7-enoyl, n-C14:1) [periplasm] → 1,2-Diacyl-sn-glycerol (ditetradec-7-enoyl, n-C14:1) [cytosol]

4. 1,2 diacylglycerol transport via flipping (periplasm to cytoplasm, n-C16:0)
   1,2-Diacyl-sn-glycerol (dihexadecanoyl, n-C16:0) [periplasm] → 1,2-Diacyl-sn-glycerol (dihexadecanoyl, n-C16:0) [cytosol]

5. 1,2 diacylglycerol transport via flipping (periplasm to cytoplasm, n-C16:1)
   1,2-Diacyl-sn-glycerol (dihexadec-9-enoyl, n-C16:1) [periplasm] → 1,2-Diacyl-sn-glycerol (dihexadec-9-enoyl, n-C16:1) [cytosol]

6. 1,2 diacylglycerol transport via flipping (periplasm to cytoplasm, n-C18:0)
   1,2-Diacyl-sn-glycerol (dioctadecanoyl, n-C18:0) [periplasm] → 1,2-Diacyl-sn-glycerol (dioctadecanoyl, n-C18:0) [cytosol]

7. 1,2 diacylglycerol transport via flipping (periplasm to cytoplasm, n-C18:1)
   1,2-Diacyl-sn-glycerol (dioctadec-11-enoyl, n-C18:1) [periplasm] → 1,2-Diacyl-sn-glycerol (dioctadec-11-enoyl, n-C18:1) [cytosol]

8. (R)-Propane-1,2-diol facilitated transport (periplasm)
   (R)-Propane-1,2-diol [periplasm] ⇌ (R)-Propane-1,2-diol [cytosol]

9. (S)-Propane-1,2-diol facilitated transport (periplasm)
   (S)-Propane-1,2-diol [periplasm] ⇌ (S)-Propane-1,2-diol [cytosol]

10. 1,4-alpha-D-glucan transport via ABC system (periplasm)
   1,4-alpha-D-glucan [periplasm] + ATP [cytosol] + H2O [cytosol] → 1,4-alpha-D-glucan [cytosol] + ADP [cytosol] + H+ [cytosol] + Phosphate [cytosol]
   Genes: malE [ECUMN_4568] and malF [ECUMN_4567] and malG [ECUMN_4566] and malK [ECUMN_4569]

11. 2,3-diaminopropionate transport in via proton symport
   2,3-diaminopropionate [periplasm] + H+ [periplasm] → 2,3-diaminopropionate [cytosol] + H+ [cytosol]

12. 2-Acyl-sn-glycero-3-phosphatidate (n-C12:0) transporter via facilitated diffusion (periplasm)
   2-dodecanoyl-sn-glycerol 3-phosphate [periplasm] → 2-dodecanoyl-sn-glycerol 3-phosphate [cytosol]
   Genes: ygeD [ECUMN_3162]

13. 2-Acyl-sn-glycero-3-phosphatidate (n-C14:0) transporter via facilitated diffusion (periplasm)
   2-tetradecanoyl-sn-glycerol 3-phosphate [periplasm] → 2-tetradecanoyl-sn-glycerol 3-phosphate [cytosol]
   Genes: ygeD [ECUMN_3162]

14. 2-Acyl-sn-glycero-3-phosphatidate (n-C14:1) transporter via facilitated diffusion (periplasm)
   2-tetradec-7-enoyl-sn-glycerol 3-phosphate [periplasm] → 2-tetradec-7-enoyl-sn-glycerol 3-phosphate [cytosol]
   Genes: ygeD [ECUMN_3162]

15. 2-Acyl-sn-glycero-3-phosphatidate (n-C16:0) transporter via facilitated diffusion (periplasm)
   2-hexadecanoyl-sn-glycerol 3-phosphate [periplasm] → 2-hexadecanoyl-sn-glycerol 3-phosphate [cytosol]
   Genes: ygeD [ECUMN_3162]

16. 2-Acyl-sn-glycero-3-phosphatidate (n-C16:1) transporter via facilitated diffusion (periplasm)
   2-hexadec-9-enoyl-sn-glycerol 3-phosphate [periplasm] → 2-hexadec-9-enoyl-sn-glycerol 3-phosphate [cytosol]
   Genes: ygeD [ECUMN_3162]

17. 2-Acyl-sn-glycero-3-phosphatidate (n-C18:0) transporter via facilitated diffusion (periplasm)
   2-octadecanoyl-sn-glycerol 3-phosphate [periplasm] → 2-octadecanoyl-sn-glycerol 3-phosphate [cytosol]
   Genes: ygeD [ECUMN_3162]

18. 2-Acyl-sn-glycero-3-phosphatidate (n-C18:1) transporter via facilitated diffusion (periplasm)
   2-octadec-11-enoyl-sn-glycerol 3-phosphate [periplasm] → 2-octadec-11-enoyl-sn-glycerol 3-phosphate [cytosol]
   Genes: ygeD [ECUMN_3162]

19. 2-Acyl-sn-glycero-3-phosphoethanolamine (n-C12:0) transporter via facilitated diffusion (periplasm)
   2-Acyl-sn-glycero-3-phosphoethanolamine (n-C12:0) [periplasm] → 2-Acyl-sn-glycero-3-phosphoethanolamine (n-C12:0) [cytosol]
   Genes: ygeD [ECUMN_3162]

20. 2-Acyl-sn-glycero-3-phosphoethanolamine (n-C14:0) transporter via facilitated diffusion (periplasm)
   2-Acyl-sn-glycero-3-phosphoethanolamine (n-C14:0) [periplasm] → 2-Acyl-sn-glycero-3-phosphoethanolamine (n-C14:0) [cytosol]
   Genes: ygeD [ECUMN_3162]

21. 2-Acyl-sn-glycero-3-phosphoethanolamine (n-C14:1) transporter via facilitated diffusion (periplasm)
   2-Acyl-sn-glycero-3-phosphoethanolamine (n-C14:1) [periplasm] → 2-Acyl-sn-glycero-3-phosphoethanolamine (n-C14:1) [cytosol]
   Genes: ygeD [ECUMN_3162]

22. 2-Acyl-sn-glycero-3-phosphoethanolamine (n-C16:0) transporter via facilitated diffusion (periplasm)
   2-Acyl-sn-glycero-3-phosphoethanolamine (n-C16:0) [periplasm] → 2-Acyl-sn-glycero-3-phosphoethanolamine (n-C16:0) [cytosol]
   Genes: ygeD [ECUMN_3162]

23. 2-Acyl-sn-glycero-3-phosphoethanolamine (n-C16:1) transporter via facilitated diffusion (periplasm)
   2-Acyl-sn-glycero-3-phosphoethanolamine (n-C16:1) [periplasm] → 2-Acyl-sn-glycero-3-phosphoethanolamine (n-C16:1) [cytosol]
   Genes: ygeD [ECUMN_3162]

24. 2-Acyl-sn-glycero-3-phosphoethanolamine (n-C18:0) transporter via facilitated diffusion (periplasm)
   2-Acyl-sn-glycero-3-phosphoethanolamine (n-C18:0) [periplasm] → 2-Acyl-sn-glycero-3-phosphoethanolamine (n-C18:0) [cytosol]
   Genes: ygeD [ECUMN_3162]

25. 2-Acyl-sn-glycero-3-phosphoethanolamine (n-C18:1) transporter via facilitated diffusion (periplasm)
   2-Acyl-sn-glycero-3-phosphoethanolamine (n-C18:1) [periplasm] → 2-Acyl-sn-glycero-3-phosphoethanolamine (n-C18:1) [cytosol]
   Genes: ygeD [ECUMN_3162]

26. 2-Acyl-sn-glycero-3-phosphoglycerol (n-C12:0) transporter via facilitated diffusion (periplasm)
   2-Acyl-sn-glycero-3-phosphoglycerol (n-C12:0) [periplasm] → 2-Acyl-sn-glycero-3-phosphoglycerol (n-C12:0) [cytosol]
   Genes: ygeD [ECUMN_3162]

27. 2-Acyl-sn-glycero-3-phosphoglycerol (n-C14:0) transporter via facilitated diffusion (periplasm)
   2-Acyl-sn-glycero-3-phosphoglycerol (n-C14:0) [periplasm] → 2-Acyl-sn-glycero-3-phosphoglycerol (n-C14:0) [cytosol]
   Genes: ygeD [ECUMN_3162]

28. 2-Acyl-sn-glycero-3-phosphoglycerol (n-C14:1) transporter via facilitated diffusion (periplasm)
   2-Acyl-sn-glycero-3-phosphoglycerol (n-C14:1) [periplasm] → 2-Acyl-sn-glycero-3-phosphoglycerol (n-C14:1) [cytosol]
   Genes: ygeD [ECUMN_3162]

29. 2-Acyl-sn-glycero-3-phosphoglycerol (n-C16:0) transporter via facilitated diffusion (periplasm)
   2-Acyl-sn-glycero-3-phosphoglycerol (n-C16:0) [periplasm] → 2-Acyl-sn-glycero-3-phosphoglycerol (n-C16:0) [cytosol]
   Genes: ygeD [ECUMN_3162]

30. 2-Acyl-sn-glycero-3-phosphoglycerol (n-C16:1) transporter via facilitated diffusion (periplasm)
   2-Acyl-sn-glycero-3-phosphoglycerol (n-C16:1) [periplasm] → 2-Acyl-sn-glycero-3-phosphoglycerol (n-C16:1) [cytosol]
   Genes: ygeD [ECUMN_3162]

31. 2-Acyl-sn-glycero-3-phosphoglycerol (n-C18:0) transporter via facilitated diffusion (periplasm)
   2-Acyl-sn-glycero-3-phosphoglycerol (n-C18:0) [periplasm] → 2-Acyl-sn-glycero-3-phosphoglycerol (n-C18:0) [cytosol]
   Genes: ygeD [ECUMN_3162]

32. 2-Acyl-sn-glycero-3-phosphoglycerol (n-C18:1) transporter via facilitated diffusion (periplasm)
   2-Acyl-sn-glycero-3-phosphoglycerol (n-C18:1) [periplasm] → 2-Acyl-sn-glycero-3-phosphoglycerol (n-C18:1) [cytosol]
   Genes: ygeD [ECUMN_3162]

33. 5-Dehydro-D-gluconate transport via proton symport, reversible (periplasm)
   5-Dehydro-D-gluconate [periplasm] + H+ [periplasm] ⇌ 5-Dehydro-D-gluconate [cytosol] + H+ [cytosol]
   Genes: idnT [ECUMN_4797]

34. 5-Methylthio-D-ribose transport via proton symport (periplasm)
   5-Methylthio-D-ribose [cytosol] + H+ [cytosol] → 5-Methylthio-D-ribose [periplasm] + H+ [periplasm]

35. 3-hydroxypropionate transport via proton symport (periplasm)
   3-Hydroxypropanoate [cytosol] + H+ [cytosol] → 3-Hydroxypropanoate [periplasm] + H+ [periplasm]

36. Acetoacetate transport via proton symport  (periplasm)
   Acetoacetate [periplasm] + H+ [periplasm] ⇌ Acetoacetate [cytosol] + H+ [cytosol]
   Genes: atoE [ECUMN_2561]

37. Acetaldehyde reversible transport (periplasm)
   Acetaldehyde [periplasm] ⇌ Acetaldehyde [cytosol]
   Genes: none (spontaneous)

38. O-Acetyl-L-serine export via facilitated transport
   O-Acetyl-L-serine [cytosol] → O-Acetyl-L-serine [periplasm]
   Genes: yfiK [ECUMN_2903] or eamA [ECUMN_1801]

39. Acetate reversible transport via proton symport (periplasm)
   Acetate [periplasm] + H+ [periplasm] ⇌ Acetate [cytosol] + H+ [cytosol]

40. Na+/Acetate symport (periplasm)
   Acetate [periplasm] + Sodium [periplasm] → Acetate [cytosol] + Sodium [cytosol]
   Genes: actP [ECUMN_4603]

41. N-Acetyl-D-glucosamine transport via PEP:Pyr PTS  (periplasm)
   N-Acetyl-D-glucosamine [periplasm] + Phosphoenolpyruvate [cytosol] → N-Acetyl-D-glucosamine 6-phosphate [cytosol] + Pyruvate [cytosol]
   Genes: (crr [ECUMN_2739] and ptsG [ECUMN_1279] and ptsH [ECUMN_2737] and ptsI [ECUMN_2738]) or (nagE [ECUMN_0764] and ptsH [ECUMN_2737] and ptsI [ECUMN_2738])

42. Pyruvate reversible transport via proton symport (periplasm)
   H+ [periplasm] + Pyruvate [periplasm] ⇌ H+ [cytosol] + Pyruvate [cytosol]

43. Adenine transport via proton symport (reversible) (periplasm)
   Adenine [periplasm] + H+ [periplasm] ⇌ Adenine [cytosol] + H+ [cytosol]
   Genes: yicE [ECUMN_4170] or yicO [ECUMN_4191]

44. Adenosine transport in via proton symport (periplasm)
   Adenosine [periplasm] + H+ [periplasm] → Adenosine [cytosol] + H+ [cytosol]
   Genes: nupG [ECUMN_3319] or nupC [ECUMN_2722]

45. N-acetyl-D-mannosamine transport via PTS  (periplasm)
   N-Acetyl-D-mannosamine [periplasm] + Phosphoenolpyruvate [cytosol] → N-Acetyl-D-mannosamine 6-phosphate [cytosol] + Pyruvate [cytosol]
   Genes: manX [ECUMN_2109] and manY [ECUMN_2110] and manZ [ECUMN_2111] and ptsH [ECUMN_2737] and ptsI [ECUMN_2738]

46. N-acetylmuramate transport via PEP:Pyr PTS (periplasm)
   N-Acetylmuramate [periplasm] + Phosphoenolpyruvate [cytosol] → N-acetylmuramate 6-phosphate [cytosol] + Pyruvate [cytosol]
   Genes: crr [ECUMN_2739] and murP [ECUMN_2750] and ptsH [ECUMN_2737] and ptsI [ECUMN_2738]

47. N-acetylneuraminate proton symport (periplasm)
   N-Acetylneuraminate [periplasm] + H+ [periplasm] → N-Acetylneuraminate [cytosol] + H+ [cytosol]
   Genes: nanT [ECUMN_3698]

48. Adenosylcobalamin transport via ABC system (periplasm)
   Adenosylcobalamin [periplasm] + ATP [cytosol] + H2O [cytosol] → Adenosylcobalamin [cytosol] + ADP [cytosol] + H+ [cytosol] + Phosphate [cytosol]
   Genes: btuC [ECUMN_2002] and btuD [ECUMN_2000] and btuF [ECUMN_0156]

49. 2-oxoglutarate reversible transport via symport (periplasm)
   2-Oxoglutarate [periplasm] + H+ [periplasm] ⇌ 2-Oxoglutarate [cytosol] + H+ [cytosol]
   Genes: kgtP [ECUMN_2913]

50. D-alanyl-D-alanine (DalaDala) transport via ABC system (periplasm)
   D-Alanyl-D-alanine [periplasm] + ATP [cytosol] + H2O [cytosol] → ADP [cytosol] + D-Alanyl-D-alanine [cytosol] + H+ [cytosol] + Phosphate [cytosol]
   Genes: (ddpA [ECUMN_1741] and ddpB [ECUMN_1740] and ddpC [ECUMN_1739] and ddpD [ECUMN_1738] and ddpF [ECUMN_1737]) or (dppA [ECUMN_4055] and dppB [ECUMN_4053] and dppC [ECUMN_4052] and dppD [ECUMN_4051] and dppF [ECUMN_4050])

51. L-alanine transport via ABC system (periplasm)
   L-Alanine [periplasm] + ATP [cytosol] + H2O [cytosol] → ADP [cytosol] + L-Alanine [cytosol] + H+ [cytosol] + Phosphate [cytosol]
   Genes: livF [ECUMN_3916] and livG [ECUMN_3917] and livH [ECUMN_3919] and livJ [ECUMN_3922] and livM [ECUMN_3918]

52. L-alanine transport in via proton symport (periplasm)
   L-Alanine [periplasm] + H+ [periplasm] ⇌ L-Alanine [cytosol] + H+ [cytosol]

53. L-alanine transport in via proton symport (periplasm)
   L-Alanine [periplasm] + H+ [periplasm] → L-Alanine [cytosol] + H+ [cytosol]
   Genes: cycA [ECUMN_4743]

54. L-alanine transport in via sodium symport (periplasm)
   L-Alanine [periplasm] + Sodium [periplasm] → L-Alanine [cytosol] + Sodium [cytosol]
   Genes: yaaJ [ECUMN_0007]

55. Allantoin transport in via proton symport (periplasm)
   Allantoin [periplasm] + H+ [periplasm] ⇌ Allantoin [cytosol] + H+ [cytosol]
   Genes: ybbW [ECUMN_0551]

56. Aerobactin transport via ABC system (periplasm)
   Aerobactin [periplasm] + ATP [cytosol] + H2O [cytosol] → ADP [cytosol] + Aerobactin [cytosol] + H+ [cytosol] + Phosphate [cytosol]
   Genes: fhuB [ECUMN_0150] and fhuC [ECUMN_0148] and fhuD [ECUMN_0149]

57. Arbutin transport via PEP:Pyr PTS (periplasm)
   Arbutin [periplasm] + Phosphoenolpyruvate [cytosol] → Arbutin 6-phosphate [cytosol] + Pyruvate [cytosol]
   Genes: ascF [ECUMN_3037] and ptsH [ECUMN_2737] and ptsI [ECUMN_2738]

58. Arsenite efflux via ATP hydrolysis (periplasm), EC 3.6.3.16
   Arsenite [cytosol] + ATP [cytosol] + H2O [cytosol] → ADP [cytosol] + Arsenite [periplasm] + H+ [cytosol] + Phosphate [cytosol]
   Genes: arsB [ECUMN_3992]

59. L-ascorbate transport via PEP:Pyr PTS (periplasm)
   L-Ascorbate [periplasm] + Phosphoenolpyruvate [cytosol] → L-ascorbate-6-phosphate [cytosol] + Pyruvate [cytosol]
   Genes: ptsH [ECUMN_2737] and ptsI [ECUMN_2738] and ulaC [ECUMN_4728] and ulaB [ECUMN_4727] and ulaA [ECUMN_4726]

60. L-aspartate transport via ABC system (periplasm), EC 3.6.3.21
   L-Aspartate [periplasm] + ATP [cytosol] + H2O [cytosol] → ADP [cytosol] + L-Aspartate [cytosol] + H+ [cytosol] + Phosphate [cytosol]
   Genes: gltI [ECUMN_0749] and gltJ [ECUMN_0748] and gltK [ECUMN_0747] and gltL [ECUMN_0746]

61. L-aspartate transport in via proton symport (periplasm)
   L-Aspartate [periplasm] + H+ [periplasm] ⇌ L-Aspartate [cytosol] + H+ [cytosol]

62. Aspartate transport via proton symport (2 H) (periplasm)
   L-Aspartate [periplasm] + 2 H+ [periplasm] → L-Aspartate [cytosol] + 2 H+ [cytosol]
   Genes: dctA [ECUMN_4035]

63. L-asparate transport via proton symport (3 H) (periplasm)
   L-Aspartate [periplasm] + 3 H+ [periplasm] → L-Aspartate [cytosol] + 3 H+ [cytosol]
   Genes: dcuA [ECUMN_4673] or dcuB [ECUMN_4655]

64. L-aspartate transport in via proton symport (periplasm)
   L-Aspartate [periplasm] + H+ [periplasm] → L-Aspartate [cytosol] + H+ [cytosol]
   Genes: gltP [ECUMN_4613]

65. L-asparagine transport via ABC system (periplasm)
   L-Asparagine [periplasm] + ATP [cytosol] + H2O [cytosol] → ADP [cytosol] + L-Asparagine [cytosol] + H+ [cytosol] + Phosphate [cytosol]

66. L-asparagine reversible transport via proton symport (periplasm)
   L-Asparagine [periplasm] + H+ [periplasm] ⇌ L-Asparagine [cytosol] + H+ [cytosol]
   Genes: ansP [ECUMN_1702]

67. Beta-alanine transport in via proton symport (periplasm)
   Beta-Alanine [periplasm] + H+ [periplasm] → Beta-Alanine [cytosol] + H+ [cytosol]
   Genes: cycA [ECUMN_4743]

68. Biotin transport via proton symport (periplasm)
   Biotin [periplasm] + H+ [periplasm] → Biotin [cytosol] + H+ [cytosol]

69. Butanesulfonate transport via ABC system (periplasm)
   ATP [cytosol] + Butanesulfonate [periplasm] + H2O [cytosol] → ADP [cytosol] + Butanesulfonate [cytosol] + H+ [cytosol] + Phosphate [cytosol]
   Genes: (ssuA [ECUMN_1132] and ssuB [ECUMN_1129] and ssuC [ECUMN_1130]) or (tauA [ECUMN_0405] and tauB [ECUMN_0406] and tauC [ECUMN_0407])

70. Butyrate transport via proton symport, reversible (periplasm)
   Butyrate (n-C4:0) [periplasm] + H+ [periplasm] ⇌ Butyrate (n-C4:0) [cytosol] + H+ [cytosol]
   Genes: atoE [ECUMN_2561]

71. L-Cysteinylglycine (Cys-Gly) transport via ABC system (periplasm)
   ATP [cytosol] + Cys Gly [periplasm] + H2O [cytosol] → ADP [cytosol] + Cys Gly [cytosol] + H+ [cytosol] + Phosphate [cytosol]
   Genes: dppA [ECUMN_4055] and dppB [ECUMN_4053] and dppC [ECUMN_4052] and dppD [ECUMN_4051] and dppF [ECUMN_4050]

72. Choline transport via ABC system (periplasm)
   ATP [cytosol] + Choline [periplasm] + H2O [cytosol] → ADP [cytosol] + Choline [cytosol] + H+ [cytosol] + Phosphate [cytosol]
   Genes: yehW [ECUMN_2462] and yehX [ECUMN_2463] and yehY [ECUMN_2464] and yehZ [ECUMN_2465]

73. Cobinamide transport via ABC system (uptake, periplasm), EC 3.6.3.33
   ATP [cytosol] + Cobinamide [periplasm] + H2O [cytosol] → ADP [cytosol] + Cobinamide [cytosol] + H+ [cytosol] + Phosphate [cytosol]
   Genes: btuC [ECUMN_2002] and btuD [ECUMN_2000] and btuF [ECUMN_0156]

74. Cob(1)alamin transport via ABC system (periplasm), EC 3.6.3.33
   ATP [cytosol] + Cob(I)alamin [periplasm] + H2O [cytosol] → ADP [cytosol] + Cob(I)alamin [cytosol] + H+ [cytosol] + Phosphate [cytosol]
   Genes: btuC [ECUMN_2002] and btuD [ECUMN_2000] and btuF [ECUMN_0156]

75. Choline transport via proton symport (periplasm)
   Choline [periplasm] + H+ [periplasm] → Choline [cytosol] + H+ [cytosol]
   Genes: betT [ECUMN_0352]

76. Chitobiose transport via PEP:Pyr PTS (periplasm)
   N,N'-diacetylchitobiose [periplasm] + Phosphoenolpyruvate [cytosol] → Diacetylchitobiose-6-phosphate [cytosol] + Pyruvate [cytosol]
   Genes: ptsI [ECUMN_2738]

77. CO2 transporter via diffusion (periplasm)
   CO2 [periplasm] ⇌ CO2 [cytosol]
   Genes: none (spontaneous)

78. Coprogen transport via ABC system (periplasm)
   ATP [cytosol] + Coprogen [periplasm] + H2O [cytosol] → ADP [cytosol] + Coprogen [cytosol] + H+ [cytosol] + Phosphate [cytosol]
   Genes: fhuB [ECUMN_0150] and fhuC [ECUMN_0148] and fhuD [ECUMN_0149]

79. L-carnitine transport via ABC system (periplasm)
   ATP [cytosol] + L-Carnitine [periplasm] + H2O [cytosol] → ADP [cytosol] + L-Carnitine [cytosol] + H+ [cytosol] + Phosphate [cytosol]
   Genes: proV [ECUMN_3003] and proW [ECUMN_3004] and proX [ECUMN_3005]

80. L-carnitine outward transport (H+ antiport)
   L-Carnitine [periplasm] + H+ [periplasm] ⇌ L-Carnitine [cytosol] + H+ [cytosol]
   Genes: proP [ECUMN_4642]

81. Cyanate transport via proton symport (periplasm)
   Cyanate [periplasm] + H+ [periplasm] → Cyanate [cytosol] + H+ [cytosol]
   Genes: cynX [ECUMN_0384]

82. D-cysteine uptake via ABC system (periplasm)
   ATP [cytosol] + D-Cysteine [periplasm] + H2O [cytosol] → ADP [cytosol] + D-Cysteine [cytosol] + H+ [cytosol] + Phosphate [cytosol]

83. Carnitine/butyrobetaine antiporter (periplasm)
   L-Carnitine [periplasm] + Gamma-butyrobetaine [cytosol] → L-Carnitine [cytosol] + Gamma-butyrobetaine [periplasm]
   Genes: caiT [ECUMN_0042]

84. Cytosine transport in via proton symport (periplasm)
   Cytosine [periplasm] + H+ [periplasm] → Cytosine [cytosol] + H+ [cytosol]
   Genes: codB [ECUMN_0379]

85. Crotonobetaine transport via ABC system (periplasm)
   ATP [cytosol] + Crotonobetaine [periplasm] + H2O [cytosol] → ADP [cytosol] + Crotonobetaine [cytosol] + H+ [cytosol] + Phosphate [cytosol]
   Genes: proV [ECUMN_3003] and proW [ECUMN_3004] and proX [ECUMN_3005]

86. Cronobetaine outward transport (H+ antiport)
   Crotonobetaine [periplasm] + H+ [periplasm] ⇌ Crotonobetaine [cytosol] + H+ [cytosol]
   Genes: proP [ECUMN_4642]

87. Cytidine transport in via proton symport (periplasm)
   Cytidine [periplasm] + H+ [periplasm] → Cytidine [cytosol] + H+ [cytosol]
   Genes: nupC [ECUMN_2722] or nupG [ECUMN_3319]

88. Deoxyinosine transport in via proton symport (periplasm)
   Deoxyinosine [periplasm] + H+ [periplasm] → Deoxyinosine [cytosol] + H+ [cytosol]
   Genes: nupG [ECUMN_3319]

89. D-lactate transport via proton symport (periplasm)
   H+ [periplasm] + D-Lactate [periplasm] ⇌ H+ [cytosol] + D-Lactate [cytosol]
   Genes: yghK [ECUMN_3450]

90. Deoxyadenosine transport in via proton symport (periplasm)
   Deoxyadenosine [periplasm] + H+ [periplasm] → Deoxyadenosine [cytosol] + H+ [cytosol]
   Genes: nupG [ECUMN_3319] or nupC [ECUMN_2722]

91. D-alanine transport in via proton symport (periplasm)
   D-Alanine [periplasm] + H+ [periplasm] → D-Alanine [cytosol] + H+ [cytosol]
   Genes: cycA [ECUMN_4743]

92. Dimethyl sulfoxide transport via diffusion (periplasm)
   Dimethyl sulfoxide [periplasm] ⇌ Dimethyl sulfoxide [cytosol]
   Genes: none (spontaneous)

93. M-diaminopimelic acid ABC transport (periplasm)
   Meso-2,6-Diaminoheptanedioate [periplasm] + ATP [cytosol] + H2O [cytosol] → Meso-2,6-Diaminoheptanedioate [cytosol] + ADP [cytosol] + H+ [cytosol] + Phosphate [cytosol]

94. D-serine transport in via proton symport (periplasm)
   H+ [periplasm] + D-Serine [periplasm] → H+ [cytosol] + D-Serine [cytosol]
   Genes: cycA [ECUMN_4743]

95. Deoxyuridine transport in via proton symport (periplasm)
   Deoxyuridine [periplasm] + H+ [periplasm] → Deoxyuridine [cytosol] + H+ [cytosol]
   Genes: nupG [ECUMN_3319] or nupC [ECUMN_2722]

96. Deoxycytidine transport in via proton symport (periplasm)
   Deoxycytidine [periplasm] + H+ [periplasm] → Deoxycytidine [cytosol] + H+ [cytosol]
   Genes: nupC [ECUMN_2722] or nupG [ECUMN_3319]

97. Ethanolamine transport in via proton symport
   Ethanolamine [periplasm] + H+ [periplasm] → Ethanolamine [cytosol] + H+ [cytosol]

98. Ethanesulfonate transport via ABC system (periplasm)
   ATP [cytosol] + Ethanesulfonate [periplasm] + H2O [cytosol] → ADP [cytosol] + Ethanesulfonate [cytosol] + H+ [cytosol] + Phosphate [cytosol]
   Genes: ssuA [ECUMN_1132] and ssuB [ECUMN_1129] and ssuC [ECUMN_1130]

99. Ethanol reversible transport via diffusion (periplasm)
   Ethanol [periplasm] ⇌ Ethanol [cytosol]
   Genes: none (spontaneous)

100. Fructose-6-phosphate transport via phosphate antiport (periplasm)
   D-Fructose 6-phosphate [periplasm] + 2 Phosphate [cytosol] → D-Fructose 6-phosphate [cytosol] + 2 Phosphate [periplasm]
   Genes: uhpT [ECUMN_4195]

101. 2-dehydro-3-deoxy-D-gluconate transport via proton symport, reversible (periplasm)
   2-Dehydro-3-deoxy-D-gluconate [periplasm] + H+ [periplasm] ⇌ 2-Dehydro-3-deoxy-D-gluconate [cytosol] + H+ [cytosol]
   Genes: kdgT [ECUMN_4438]

102. Formaldehyde transport via diffusion (periplasm)
   Formaldehyde [periplasm] ⇌ Formaldehyde [cytosol]
   Genes: none (spontaneous)

103. Enterochelin transport (secretion)
   Enterochelin [cytosol] + H+ [periplasm] → Enterochelin [periplasm] + H+ [cytosol]
   Genes: ybdA [ECUMN_0685]

104. D-fructuronate transport via proton symport, reversible (periplasm)
   D-Fructuronate [periplasm] + H+ [periplasm] ⇌ D-Fructuronate [cytosol] + H+ [cytosol]
   Genes: gntP [ECUMN_4928]

105. Fructose transport via PEP:Pyr PTS (f6p generating) (periplasm)
   D-Fructose [periplasm] + Phosphoenolpyruvate [cytosol] → D-Fructose 6-phosphate [cytosol] + Pyruvate [cytosol]
   Genes: manX [ECUMN_2109] and manY [ECUMN_2110] and manZ [ECUMN_2111] and ptsH [ECUMN_2737] and ptsI [ECUMN_2738]

106. D-fructose transport via PEP:Pyr PTS (periplasm)
   D-Fructose [periplasm] + Phosphoenolpyruvate [cytosol] → D-Fructose 1-phosphate [cytosol] + Pyruvate [cytosol]
   Genes: fruA [ECUMN_2503] and fruB [ECUMN_2505] and ptsH [ECUMN_2737] and ptsI [ECUMN_2738]

107. L-fucose transport via proton symport (periplasm)
   L-Fucose [periplasm] + H+ [periplasm] ⇌ L-Fucose [cytosol] + H+ [cytosol]
   Genes: fucP [ECUMN_3130]

108. Fumarate transport via proton symport (2 H) (periplasm)
   Fumarate [periplasm] + 2 H+ [periplasm] → Fumarate [cytosol] + 2 H+ [cytosol]
   Genes: dctA [ECUMN_4035]

109. Fumarate transport via proton symport (3 H) (periplasm)
   Fumarate [periplasm] + 3 H+ [periplasm] → Fumarate [cytosol] + 3 H+ [cytosol]
   Genes: dcuA [ECUMN_4673] or dcuB [ECUMN_4655] or dcuC [ECUMN_0714]

110. Sn-glycerol-3-phosphoserine transport via ABC system (periplasm)
   ATP [cytosol] + Glycerophosphoserine [periplasm] + H2O [cytosol] → ADP [cytosol] + Glycerophosphoserine [cytosol] + H+ [cytosol] + Phosphate [cytosol]
   Genes: ugpA [ECUMN_3914] and ugpB [ECUMN_3915] and ugpC [ECUMN_3912] and ugpE [ECUMN_3913]

111. Glucose-6-phosphate transport via phosphate antiport (periplasm)
   D-Glucose 6-phosphate [periplasm] + 2 Phosphate [cytosol] → D-Glucose 6-phosphate [cytosol] + 2 Phosphate [periplasm]
   Genes: uhpT [ECUMN_4195]

112. Sn-glycerol-3-phosphocholine transport via ABC system (periplasm)
   ATP [cytosol] + Sn-Glycero-3-phosphocholine [periplasm] + H2O [cytosol] → ADP [cytosol] + Sn-Glycero-3-phosphocholine [cytosol] + H+ [cytosol] + Phosphate [cytosol]
   Genes: ugpA [ECUMN_3914] and ugpB [ECUMN_3915] and ugpC [ECUMN_3912] and ugpE [ECUMN_3913]

113. L-galactonate transport via proton symport (periplasm)
   L-Galactonate [periplasm] + H+ [periplasm] → L-Galactonate [cytosol] + H+ [cytosol]
   Genes: yjjL

114. D-galactonate transport via proton symport (periplasm)
   D-Galactonate [periplasm] + H+ [periplasm] → D-Galactonate [cytosol] + H+ [cytosol]
   Genes: dgoT [ECUMN_4222]

115. Sn-glycerol-3-phosphoethanolamine transport via ABC system (periplasm)
   ATP [cytosol] + Sn-Glycero-3-phosphoethanolamine [periplasm] + H2O [cytosol] → ADP [cytosol] + Sn-Glycero-3-phosphoethanolamine [cytosol] + H+ [cytosol] + Phosphate [cytosol]
   Genes: ugpA [ECUMN_3914] and ugpB [ECUMN_3915] and ugpC [ECUMN_3912] and ugpE [ECUMN_3913]

116. D-galactarte transport via proton symport, reversible (periplasm)
   D-Galactarate [periplasm] + H+ [periplasm] ⇌ D-Galactarate [cytosol] + H+ [cytosol]
   Genes: gudP [ECUMN_3118] or garP [ECUMN_3609]

117. Sn-glycerol-3-phosphoglycerol transport via ABC system (periplasm)
   ATP [cytosol] + Glycerophosphoglycerol [periplasm] + H2O [cytosol] → ADP [cytosol] + Glycerophosphoglycerol [cytosol] + H+ [cytosol] + Phosphate [cytosol]
   Genes: ugpA [ECUMN_3914] and ugpB [ECUMN_3915] and ugpC [ECUMN_3912] and ugpE [ECUMN_3913]

118. Sn-glycerol-3-phosphoethanolamine transport via ABC system (periplasm)
   ATP [cytosol] + Sn-Glycero-3-phospho-1-inositol [periplasm] + H2O [cytosol] → ADP [cytosol] + Sn-Glycero-3-phospho-1-inositol [cytosol] + H+ [cytosol] + Phosphate [cytosol]
   Genes: ugpA [ECUMN_3914] and ugpB [ECUMN_3915] and ugpC [ECUMN_3912] and ugpE [ECUMN_3913]

119. Galactitol transport via PEP:Pyr PTS (periplasm)
   Galactitol [periplasm] + Phosphoenolpyruvate [cytosol] → Galactitol 1-phosphate [cytosol] + Pyruvate [cytosol]
   Genes: gatA [ECUMN_2426] and gatB [ECUMN_2425] and gatC [ECUMN_2424] and ptsH [ECUMN_2737] and ptsI [ECUMN_2738]

120. D-galacturonate transport via proton symport, reversible (periplasm)
   D-Galacturonate [periplasm] + H+ [periplasm] ⇌ D-Galacturonate [cytosol] + H+ [cytosol]
   Genes: exuT [ECUMN_3577]

121. D-galactose transport via ABC system (periplasm), EC 3.6.3.17
   ATP [cytosol] + D-Galactose [periplasm] + H2O [cytosol] → ADP [cytosol] + D-Galactose [cytosol] + H+ [cytosol] + Phosphate [cytosol]
   Genes: (mglA [ECUMN_2482] and mglB [ECUMN_2483] and mglC [ECUMN_2481]) or (yjfF [ECUMN_4764] and ytfQ [ECUMN_4761] and ytfR [ECUMN_4762] and ytfT [ECUMN_4763])

122. D-galactose transport in via proton symport (periplasm)
   D-Galactose [periplasm] + H+ [periplasm] → D-Galactose [cytosol] + H+ [cytosol]
   Genes: galP [ECUMN_3295]

123. D-Glucosamine 6-phosphate transport via phosphate antiport (periplasm)
   D-Glucosamine 6-phosphate [periplasm] + 2 Phosphate [cytosol] → D-Glucosamine 6-phosphate [cytosol] + 2 Phosphate [periplasm]
   Genes: uhpT [ECUMN_4195]

124. D-glucosamine transport via PEP:Pyr PTS (periplasm)
   D-Glucosamine [periplasm] + Phosphoenolpyruvate [cytosol] → D-Glucosamine 6-phosphate [cytosol] + Pyruvate [cytosol]
   Genes: manX [ECUMN_2109] and manY [ECUMN_2110] and manZ [ECUMN_2111] and ptsH [ECUMN_2737] and ptsI [ECUMN_2738]

125. D-gluconate transport via proton symport, reversible (periplasm)
   D-Gluconate [periplasm] + H+ [periplasm] ⇌ D-Gluconate [cytosol] + H+ [cytosol]
   Genes: gntP [ECUMN_4928] or gntU [ECUMN_3899] or gntT [ECUMN_3874] or idnT [ECUMN_4797]

126. D-glucarate transport via proton symport, reversible (periplasm)
   D-Glucarate [periplasm] + H+ [periplasm] ⇌ D-Glucarate [cytosol] + H+ [cytosol]
   Genes: garP [ECUMN_3609] or gudP [ECUMN_3118]

127. Deoxyguanosine transport in via proton symport (periplasm)
   Deoxyguanosine [periplasm] + H+ [periplasm] → Deoxyguanosine [cytosol] + H+ [cytosol]
   Genes: nupG [ECUMN_3319]

128. D-glucuronate transport via proton symport, reversible (periplasm)
   D-Glucuronate [periplasm] + H+ [periplasm] ⇌ D-Glucuronate [cytosol] + H+ [cytosol]
   Genes: kdgT [ECUMN_4438] or exuT [ECUMN_3577]

129. D-glucose transport via ABC system (periplasm), EC 3.6.3.17
   ATP [cytosol] + D-Glucose [periplasm] + H2O [cytosol] → ADP [cytosol] + D-Glucose [cytosol] + H+ [cytosol] + Phosphate [cytosol]
   Genes: mglA [ECUMN_2482] and mglB [ECUMN_2483] and mglC [ECUMN_2481]

130. D-glucose transport via PEP:Pyr PTS (periplasm)
   D-Glucose [periplasm] + Phosphoenolpyruvate [cytosol] → D-Glucose 6-phosphate [cytosol] + Pyruvate [cytosol]
   Genes: (crr [ECUMN_2739] and malX [ECUMN_1911] and ptsH [ECUMN_2737] and ptsI [ECUMN_2738]) or (crr [ECUMN_2739] and ptsG [ECUMN_1279] and ptsH [ECUMN_2737] and ptsI [ECUMN_2738]) or (manX [ECUMN_2109] and manY [ECUMN_2110] and manZ [ECUMN_2111] and ptsH [ECUMN_2737] and ptsI [ECUMN_2738])

131. Glycine betaine transport via proton symport (periplasm)
   Glycine betaine [periplasm] + H+ [periplasm] → Glycine betaine [cytosol] + H+ [cytosol]
   Genes: proP [ECUMN_4642]

132. D-glucose transport in via proton symport (periplasm)
   D-Glucose [periplasm] + H+ [periplasm] → D-Glucose [cytosol] + H+ [cytosol]
   Genes: galP [ECUMN_3295]

133. Sn-Glycerol 2-phosphate transport via ABC system (periplasm)
   ATP [cytosol] + Glycerol 2-phosphate [periplasm] + H2O [cytosol] → ADP [cytosol] + Glycerol 2-phosphate [cytosol] + H+ [cytosol] + Phosphate [cytosol]
   Genes: ugpA [ECUMN_3914] and ugpB [ECUMN_3915] and ugpC [ECUMN_3912] and ugpE [ECUMN_3913]

134. Sn-Glycerol 3-phosphate transport via ABC system (periplasm), EC 3.6.3.20
   ATP [cytosol] + Glycerol 3-phosphate [periplasm] + H2O [cytosol] → ADP [cytosol] + Glycerol 3-phosphate [cytosol] + H+ [cytosol] + Phosphate [cytosol]
   Genes: ugpA [ECUMN_3914] and ugpB [ECUMN_3915] and ugpC [ECUMN_3912] and ugpE [ECUMN_3913]

135. Glycerol-3-phosphate : phosphate antiporter (periplasm)
   Glycerol 3-phosphate [periplasm] + Phosphate [cytosol] → Glycerol 3-phosphate [cytosol] + Phosphate [periplasm]
   Genes: glpT [ECUMN_2580]

136. D-glycerate transport via proton symport, reversible (periplasm)
   (R)-Glycerate [periplasm] + H+ [periplasm] ⇌ (R)-Glycerate [cytosol] + H+ [cytosol]
   Genes: gudP [ECUMN_3118] or garP [ECUMN_3609]

137. L-glutamine transport via ABC system (periplasm), EC 3.6.3.21
   ATP [cytosol] + L-Glutamine [periplasm] + H2O [cytosol] → ADP [cytosol] + L-Glutamine [cytosol] + H+ [cytosol] + Phosphate [cytosol]
   Genes: glnH [ECUMN_0955] and glnP [ECUMN_0954] and glnQ [ECUMN_0953]

138. Glycolate transport via proton symport, reversible (periplasm)
   Glycolate [periplasm] + H+ [periplasm] ⇌ Glycolate [cytosol] + H+ [cytosol]
   Genes: yghK [ECUMN_3450]

139. Glycolate transport via sodium symport (periplasm)
   Glycolate [periplasm] + Sodium [periplasm] → Glycolate [cytosol] + Sodium [cytosol]
   Genes: actP [ECUMN_4603]

140. L-glutamate transport via ABC system (periplasm), EC 3.6.3.21
   ATP [cytosol] + L-Glutamate [periplasm] + H2O [cytosol] → ADP [cytosol] + L-Glutamate [cytosol] + H+ [cytosol] + Phosphate [cytosol]
   Genes: gltI [ECUMN_0749] and gltJ [ECUMN_0748] and gltK [ECUMN_0747] and gltL [ECUMN_0746]

141. 4-aminobutyrate/glutamate antiport (periplasm)
   4-Aminobutanoate [cytosol] + L-Glutamate [periplasm] ⇌ 4-Aminobutanoate [periplasm] + L-Glutamate [cytosol]
   Genes: gadC [ECUMN_1746]

142. 4-aminobutyrate transport in via proton symport (periplasm)
   4-Aminobutanoate [periplasm] + H+ [periplasm] → 4-Aminobutanoate [cytosol] + H+ [cytosol]
   Genes: gabP [ECUMN_2987]

143. L-glutamate transport via proton symport, reversible (periplasm)
   L-Glutamate [periplasm] + H+ [periplasm] ⇌ L-Glutamate [cytosol] + H+ [cytosol]
   Genes: gltP [ECUMN_4613]

144. Glycerol transport via channel (periplasm)
   Glycerol [cytosol] ⇌ Glycerol [periplasm]
   Genes: glpF [ECUMN_4455] (can also be spontaneous)

145. Glycine transport in via proton symport (periplasm)
   Glycine [periplasm] + H+ [periplasm] → Glycine [cytosol] + H+ [cytosol]
   Genes: cycA [ECUMN_4743]

146. Glycine transport in via proton symport (periplasm)
   Glycine [periplasm] + H+ [periplasm] ⇌ Glycine [cytosol] + H+ [cytosol]

147. Na+/glutamate symport (periplasm)
   L-Glutamate [periplasm] + Sodium [periplasm] → L-Glutamate [cytosol] + Sodium [cytosol]
   Genes: gltS [ECUMN_4169]

148. Glyceraldehyde facilitated diffusion (periplasm)
   D-Glyceraldehyde [periplasm] ⇌ D-Glyceraldehyde [cytosol]
   Genes: glpF [ECUMN_4455]

149. Glycine betaine transport via ABC system (periplasm)
   ATP [cytosol] + Glycine betaine [periplasm] + H2O [cytosol] → ADP [cytosol] + Glycine betaine [cytosol] + H+ [cytosol] + Phosphate [cytosol]
   Genes: yehW [ECUMN_2462] and yehX [ECUMN_2463] and yehY [ECUMN_2464] and yehZ [ECUMN_2465]

150. Glycine transport in via sodium symport (periplasm)
   Glycine [periplasm] + Sodium [periplasm] → Glycine [cytosol] + Sodium [cytosol]
   Genes: yaaJ [ECUMN_0007]

151. Dihydroxyacetone transport via facilitated diffusion (periplasm)
   Dihydroxyacetone [periplasm] ⇌ Dihydroxyacetone [cytosol]

152. Guanosine transport in via proton symport (periplasm)
   Guanosine [periplasm] + H+ [periplasm] → Guanosine [cytosol] + H+ [cytosol]
   Genes: nupG [ECUMN_3319]

153. Guanine transport in via proton symport (periplasm)
   Guanine [periplasm] + H+ [periplasm] → Guanine [cytosol] + H+ [cytosol]
   Genes: yicE [ECUMN_4170]

154. Guanine transport via diffusion (periplasm)
   Guanine [periplasm] ⇌ Guanine [cytosol]

155. Hexanoate transport via proton symport, reversible (periplasm)
   H+ [periplasm] + Hexanoate (n-C6:0) [periplasm] ⇌ H+ [cytosol] + Hexanoate (n-C6:0) [cytosol]
   Genes: atoE [ECUMN_2561]

156. H2O transport via diffusion (periplasm)
   H2O [periplasm] ⇌ H2O [cytosol]
   Genes: aqpZ [ECUMN_1070] (can also be spontaneous)

157. H2s transport (periplasm)
   Hydrogen sulfide [cytosol] → Hydrogen sulfide [periplasm]
   Genes: none (spontaneous)

158. L-histidine transport via ABC system (periplasm), EC 3.6.3.21
   ATP [cytosol] + H2O [cytosol] + L-Histidine [periplasm] → ADP [cytosol] + H+ [cytosol] + L-Histidine [cytosol] + Phosphate [cytosol]
   Genes: hisJ [ECUMN_2649] and hisM [ECUMN_2647] and hisP [ECUMN_2646] and hisQ [ECUMN_2648]

159. L-histidine reversible transport via proton symport (periplasm)
   H+ [periplasm] + L-Histidine [periplasm] ⇌ H+ [cytosol] + L-Histidine [cytosol]
   Genes: aroP [ECUMN_0109]

160. Hydrogen transport diffusion (periplasm)
   Hydrogen [periplasm] ⇌ Hydrogen [cytosol]
   Genes: none (spontaneous)

161. L-homoserineserine efflux via proton symport
   H+ [periplasm] + L-Homoserine [cytosol] → H+ [cytosol] + L-Homoserine [periplasm]
   Genes: rhtA [ECUMN_0957] or rhtB [ECUMN_4350]

162. 3-hydroxycinnamic acid transport via proton symport, reversible (periplasm)
   3-hydroxycinnamic acid [periplasm] + H+ [periplasm] ⇌ 3-hydroxycinnamic acid [cytosol] + H+ [cytosol]
   Genes: mhpT [ECUMN_0396]

163. 3-(3-hydroxyphenyl)propionate transport via proton symport, reversible (periplasm)
   3-(3-hydroxy-phenyl)propionate [periplasm] + H+ [periplasm] ⇌ 3-(3-hydroxy-phenyl)propionate [cytosol] + H+ [cytosol]
   Genes: mhpT [ECUMN_0396]

164. L-idonate transport via proton symport, reversible (periplasm), EC 3.6.3
   H+ [periplasm] + L-Idonate [periplasm] ⇌ H+ [cytosol] + L-Idonate [cytosol]
   Genes: idnT [ECUMN_4797]

165. Hypoxanthine transport (periplasm)
   Hypoxanthine [periplasm] ⇌ Hypoxanthine [cytosol]

166. L-isoleucine transport via ABC system (periplasm)
   ATP [cytosol] + H2O [cytosol] + L-Isoleucine [periplasm] → ADP [cytosol] + H+ [cytosol] + L-Isoleucine [cytosol] + Phosphate [cytosol]
   Genes: livF [ECUMN_3916] and livG [ECUMN_3917] and livH [ECUMN_3919] and livJ [ECUMN_3922] and livM [ECUMN_3918]

167. L-isoleucine reversible transport via proton symport (periplasm)
   H+ [periplasm] + L-Isoleucine [periplasm] ⇌ H+ [cytosol] + L-Isoleucine [cytosol]
   Genes: brnQ [ECUMN_0438]

168. L-lactate reversible transport via proton symport (periplasm)
   H+ [periplasm] + L-Lactate [periplasm] ⇌ H+ [cytosol] + L-Lactate [cytosol]
   Genes: yghK [ECUMN_3450]